Regulon: PdhR regulon
Organism: Shewanella putrefaciens CN-32
Source: RegPrecise 3
Regulator type: Transcription factor
Regulation mode: repressor
Size: 12 genes in 5 operons
Method: comparative genomics reconstruction; positions are relative to the first gene's start codon
Biological process: Pyruvate metabolism
Effector: Pyruvate
Regulator family: GntR/Others
Regulator locus tag: Sputcn32_3418
Regulog: PdhR - Shewanellaceae

Regulated operons:
- pflX. Site: AATTGGTCAGACCAATT at -202 (score 6.4). Genes: pflX (Sputcn32_2377): pyruvate formate lyase-related hypothetical transporter.
- pdhR-aceE-aceF-lpdA. Sites: AAATGGTCTGACCCCAT at -194 (score 4.4); AATTGGTAAGACCAATT at -38 (score 6.4). Genes: pdhR (Sputcn32_3418): Transcriptional repressor for pyruvate dehydrogenase complex, GntR family; aceE (Sputcn32_3417): Pyruvate dehydrogenase E1 component (EC 1.2.4.1); aceF (Sputcn32_3416): Dihydrolipoamide acetyltransferase component of pyruvate dehydrogenase complex (EC 2.3.1.12); lpdA (Sputcn32_3415): Dihydrolipoamide dehydrogenase of pyruvate dehydrogenase complex (EC 1.8.1.4) @ Dihydrolipoamide dehydrogenase (EC 1.8.1.4).
- oadG-oadA-oadB. Site: ACATGGTAAGACCAATT at -246 (score 5.6). Genes: oadG (Sputcn32_1029): Oxaloacetate decarboxylase gamma chain (EC 4.1.1.3); oadA (Sputcn32_1030): Oxaloacetate decarboxylase alpha chain (EC 4.1.1.3); oadB (Sputcn32_1031): Oxaloacetate decarboxylase beta chain (EC 4.1.1.3).
- pflB-pflA. Site: AATTGGTCTTACCAATT at -256 (score 6.4). Genes: pflB (Sputcn32_2378): Pyruvate formate-lyase (EC 2.3.1.54); pflA (Sputcn32_2379): Pyruvate formate-lyase activating enzyme (EC 1.97.1.4).
- aceB-aceA. Site: GTTTGGTCTGACCAATT at -145 (score 5.7). Genes: aceB (Sputcn32_1238): Malate synthase (EC 2.3.3.9); aceA (Sputcn32_1239): Isocitrate lyase (EC 4.1.3.1).
